Reaction: UDP-N-acetyl-D-galactosamine + iGb3-Cer <=> UDP + iGb4-Cer
KEGG reaction R11321

[Equation]
UDP-N-acetyl-D-galactosamine + iGb3-Cer <=> UDP + iGb4-Cer

[Pathways]
  Glycosphingolipid biosynthesis - globo and isoglobo series (map00603)
  Metabolic pathways (map01100)

[Enzymes]
  globotriaosylceramide 3-beta-N-acetylgalactosaminyltransferase (EC 2.4.1.79)

[Orthologs]
  galactosylgalactosylglucosylceramide beta-D-acetylgalactosaminyltransferase (B3GALNT1, B3GALT3, K00719): human B3GALNT1
